PRTG (Homo sapiens): relations recorded in Comparative Toxicogenomics Database
This database curates links between chemicals and genes. Its gene-to-gene pairs are inferred by rule, often only because both genes are linked to the same chemical, so the cited papers may not show a direct effect.

PRTG has its expression controlled by FGF2 [PMID 37664457].
PRTG is affected by 17beta-estradiol [PMID 31614463]; Aflatoxin B2 alpha [PMID 30157460]; CGP 52608 [PMID 28238834]; N(alpha)-methyl-L-tryptophan [PMID 31054353]; aflatoxin B1 [PMID 27153756, 30157460]; aristolochic acid A [PMID 33212167]; bisphenol A [PMID 28505145, 31601247]; carbamazepine [PMID 25979313]; cyclosporin A [PMID 25562108]; doxorubicin [PMID 29803840]; ethanol [PMID 23378141, 28986285]; folic acid [PMID 23378141]; fulvestrant [PMID 31601247]; lead(0) [PMID 31636367]; leflunomide [PMID 28988120]; methylmercury chloride [PMID 28001369]; nickel atom [PMID 25583101]; nickel sulfate [PMID 22714537]; perfluorooctanoic acid [PMID 23146750]; trichostatin A [PMID 24935251]; urethane [PMID 28818685]; valproic acid [PMID 23179753, 24935251, 25979313, 27188386].
PRTG is in a complex with RORA.